# The Ion-translocating Microbial Rhodopsin (MR) Family (TC 3.E.1)

Transporter Classification Database family. Class 3: Primary Active Transporters; subclass 3.E: Light absorption-driven transporters. Superfamily: Transporter-Opsin-G protein-coupled receptor (TOG) Superfamily.

Members of the MR family catalyze light-driven ion translocation across microbial cytoplasmic membranes or serve as light receptors. Among the high resolution structures for members of the MR family are the archaeal proteins, bacteriorhodopsin (Luecke et al., 1999), sensory rhodopsin II (Royant et al., 2001) and halorhodopsin (Kolbe et al., 2000) as well as an Anabaena cyanobacterial sensory rhodopsin (3.E.1.8.a) (Vogeley et al., 2004). Homologues include putative fungal chaparone proteins, a retinal-containing rhodopsin from Neurospora crassa (Maturana et al., 2001), a H+-pumping rhodopsin from Leptosphaeria maculans (Waschuk et al., 2005), retinal-containing proton pumps isolated from marine bacteria (Béjà et al., 2000), a green light-activated photoreceptor in cyanobacteria that does not pump ions and interacts with a small (14 kDa) soluble transducer protein (Jung et al., 2003; Vogeley et al., 2004) and light-gated H+ channels from the green alga, Chlamydomonas reinhardtii (Nagel et al., 2002). The N. crassa NOP-1 protein exhibits a photocycle and conserved H+ translocation residues that suggest that this putative photoreceptor is a slow H+ pump (Brown et al., 2001; see also Brown, 2004 and Waschuk et al., 2005). Allosteric structural changes in the photocycle are mediated by a sliding movement of a transmembrane helix (Takeda et al. 2004). MR proteins such as SRII exhibit fast internal motion and residual conformational entropy (O'Brien et al. 2020). Procedures for the formation of thin (mono-) and thick (multi-) layers from materials containing BR and BR/nanoparticle hybrids have been reviewed (Oleinikov et al. 2020) and their usefulness in optogenetic studies have been reviewed (Kandori 2021). The molecular determinants of ionic selectivity, photocurrent desensitization, and spectral tuning in anion- and cation-selective channelrhodopsins have been defined (Govorunova et al. 2021). Concerted motions and molecular functions of Llight-driven ion-pumping rhodopsins have been reviewed (Mizutani 2021). An outward proton pumping rhodopsin with a record in thermostability has been made by amino acid mutations (Yasuda et al. 2022). Dynamic aspects of bacteriorhodopsin as a typical membrane protein have been studied by site-directed solid-state 13C NMR (Saitô et al. 2004). Ion-pumping microbial rhodopsin proteins have been classified using a machine learning approach (Selvaraj et al. 2023). The surface proton current observed in bacteriorhodopsin purple membranes has been explained (Silverstein 2023). There has been widespread use of proton-pumping rhodopsin in Antarctic phytoplankton (Andrew et al. 2023). The differences in proton transport direction between inward and outward proton-pumping rhodopsins have been examined (Urui and Mizutani 2024).

The Anabaena sensory rhodopsin exhibits light-induced interconversion between 13-cis and all trans states (Vogeley et al., 2004). The ratio of its cis and trans chromophore forms depends on the wavelength of illumination, thus providing a mechanism for a single protein to signal the color of light, for example, to regulate color-sensitive processes such as chromatic adaptation in photosynthesis. Its cytoplasmic half channel, highly hydrophobic in the archaeal rhodopsins, contains numerous hydrophilic residues networked by water molecules, providing a connection from the photoactive site to the cytoplasmic surface believed to interact with the receptor's soluble 14-kilodalton transducer. The well-studied Haloarchaeal rhodopsin is a proton-pumping bacteriorhodopsin that shows promising applications in optogenetics, biosensitized solar cells, security ink, data storage, artificial retinal implants and biohydrogen generation. Selvaraj et al. 2023 used a support vector machine (SVM) technique to identify these ion-pumping Haloarchaeal rhodopsin proteins. The haloarchaeal ion pumping rhodopsins viz., bacteriorhodopsin, halorhodopsin, xanthorhodopsin, sensoryrhodopsin and marine prokaryotic Ion-pumping rhodopsins like actinorhodopsin, proteorhodopsin have been utilized to develop the methods that accurately identified the ion pumping haloarchaeal and other type I microbial rhodopsins. The overall performance of the developed method shows that it accurately identifies the ion pumping haloarchaeal rhodopsins and their subtypes using known and unknown microbial rhodopsin sequences (Selvaraj et al. 2023).

Most proteins of the MR family are all of about the same size (250-350 amino acyl residues) and possess seven TMSs with their N-termini on the outside and their C-termini on the inside. There are 8 subfamilies in the MR family: (1) bacteriorhodopsins pump protons out of the cell; (2) halorhodopsins pump chloride (and other anions such as bromide, iodide and nitrate) into the cell; (3) sensory rhodopsins, which normally function as receptors for phototactic behavior, are capable of pumping protons out of the cell if dissociated from their transducer proteins; (4) the fungal chaparones are stress-induced proteins of ill-defined biochemical function, but this subfamily also includes a H+-pumping rhodopsin (Waschuk et al., 2005); (5) the bacterial rhodopsin, called proteorhodopsin, is a light-driven proton pump that functions as does bacteriorhodopsins; (6) the N. crassa retinal-containing receptor serves as a photoreceptor (Zhai et al., 2001); (7) the green algal light-gated proton channel, channelrhodpsin-1, (8) sensory rhodopsins from cyanobacteria and (9) light-activated rhodopsin guanylyl cyclases. A phylogenetic analysis of microbial rhodopsins and a detailed analysis of potential examples of horizontal gene transfer have been published (Sharma et al., 2006). Microbial rhodopsins have a Trp residue in the middle of TMS3, which is homologous to W86 of bacteriorhodopsin (BR), is well conserved among microbial rhodopsins with various light-driven functions, and it serves as a gate-keeper in many microbial rhodopsins (Nagasaka et al. 2020). Roles of functional lipids in the bacteriorhodopsin photocycle in various delipidated purple membranes have been examined (Zhong et al. 2022).

Bacterio- and halorhodopsins pump 1 H+ and 1 Cl- per photon absorbed, respectively. Specific transport mechanisms and pathways have been proposed (see Kolbe et al., 2000; Lanyi and Schobert, 2003; Schobert et al., 2003). The mechanism involves (1) photo-isomerization of the retinal and its initial configurational changes, (2) deprotonation of the retinal Schiff base and the coupled release of a proton to the extracellular membrane surface, and (3) the switch event that allows reprotonation of the Schiff base from the cytoplasmic side. Six structural models describe the transformations of the retinal and its interaction with water 402, Asp85, and Asp212 in atomic detail, as well as the displacements of functional residues farther from the Schiff base. The changes provide rationales for how relaxation of the distorted retinal causes movements of water and protein atoms that result in vectorial proton transfers to and from the Schiff base (Lanyi and Schobert, 2003). Helix deformation is coupled to vectorial proton transport in the photocycle of bacteriorhodopsin (Royant et al., 2000). Bacteriorhodopsin activity as a function of its local environment has been quantified with a raman-based assay (Leighton and Frontiera 2023).

A marine bacterial rhodopsin has been reported to function as a proton pump. However, it most closely resembles sensory rhodopsin II of archaea as well as an Orf from the fungus Leptosphaeria maculans (AF290180). These proteins exhibit 20-30% identity with each other. Sensory rhodopsins are widespread in the microbial world, but they exhibit different modes of signaling in different organisms, including interaction with other membrane proteins, interaction with cytoplasmic transducers and light-controlled Ca2+ channel activity. Work on cyanobacteria, algae, fungi and marine proteobacteria has shown that the common design of these proteins allows rich diversity in their signaling mechanisms (Spudich 2006). Kwon et al. 2020 describe a class of bacterial rhodopsins containing the 3 omega motif. This motif forms a stack of three nonconsecutive aromatic amino acids that correlates with the B-C loop orientation, and is shared among the phylogenetically close ion pumps such as the NDQ motif-containing sodium-pumping rhodopsin, the NTQ motif-containing chloride-pumping rhodopsin, and some proton-pumping rhodopsins including xanthorhodopsin. Kwon et al. 2020 reviewed research on these omega rhodopsins, while Inoue et al. 2015 reviewed light-driven ion-translocating rhodopsins in marine bacteria.

The integration of the transmembrane protein bacteriorhodopsin (BR) with man-made electrode surfaces has attracted interest and holds promise from the perspective of derived photoresponse or energy capture interfaces. Patil et al. 2012 demonstrated that a novel and strategically engineered cysteine site (M163C) can be used to intimately and effectively couple delipidated BR to supporting metallic electrode surfaces. By virtue of the combined effects of the greater surface molecular density afforded by delipidation, and the vicinity of the electrostatic changes associated with proton pumping to the transducing metallic continuum, the resulting films generate a considerably greater photocurrent density on wavelength-selective illumination than previously achievable with monolayers of BR. Given the uniquely photoresponsive, wavelength-selective and photostable characteristics of this protein, the results have implications for utilization in solar energy capture and photodetector devices (Patil et al. 2012).

The association of sensory rhodopsins with their transducer proteins appears to determine whether they function as transporters or receptors. Association of a sensory rhodopsin receptor with its transducer occurs via the transmembrane helical domains of the two interacting proteins. There are two sensory rhodopsins in any one halophilic archaeon, one (SRI) that responds positively to orange light but negatively to blue light, the other (SRII) that responds only negatively to blue light. Each transducer is specific for its cognate receptor. An x-ray structure of SRII complexed with its transducer (HtrII) at 1.94 Å resolution is available (Gordelly et al., 2002). Molecular and evolutionary aspects of the light-signal transduction by microbial sensory receptors have been reviewed (Inoue et al. 2014).

Sol-gel immobilization of proteins in transparent inorganic matrices provide a liposomal system in which the liposome provides membrane structure. Two transmembrane proteins, bacteriorhodopsin (bR) and F0F1-ATP synthase have been incorporated into such a matrix called proteogels; if containing only bRho, a stable proton gradient forms when irradiated with visible light, whereas proteogels containing proteoliposomes with both bRho and an F0F1-ATP synthase couple the photo-induced proton gradient to the production of ATP (Luo et al. 2005). Thus, the liposome/sol-gel architecture can harness the properties of transmembrane proteins and enable a variety of applications, from power generation and energy storage to the powering of molecular motors.

Channelrhodopsin-1 (ChR1) or channelopsin-1 (Chop1; Cop3; CSOA) of C. reinhardtii is most closely related to the archaeal sensory rhodopsins. It has 712 aas with a signal peptide, followed by a short amphipathic region, and then a hydrophobic N-terminal domain with seven probable TMSs (residues 76-309) followed by a long hydrophilic C-terminal domain of about 400 residues. Part of the C-terminal hydrophilic domain is homologous to intersectin (EH and SH3 domain protein 1A) of animals (AAD30271).

Chop1 serves as a light-gated proton channel and mediates phototaxis and photophobic responses in green algae (Nagel et al., 2002). Based on this phenotype, Chop1 could be assigned to TC category #1.A, but because it belongs to a family in which well-characterized homologues catalyze active ion transport, it is assigned to the MR family. Expression of the chop1 gene, or a truncated form of this gene encoding only the hydrophobic core (residues 1-346 or 1-517) in frog oocytes in the presence of all-trans retinal produces a light-gated conductance that shows characteristics of a channel, passively but selectively permeable to protons. This channel activity may generate bioelectric currents (Nagel et al., 2002).

A homologue of ChR1 in C. reinhardtii is channelrhodopsin-2 (ChR2; Chop2; Cop4; CSOB). This protein is 57% identical, 10% similar to ChR1. It forms a cation-selective ion channel activated by light absorption. It transports both monovalent and divalent cations. It desensitizes to a small conductance in continuous light. Recovery from desensitization is accelerated by extracellular H+ and a negative membrane potential. It may be a photoreceptor for dark adapted cells (Nagel et al., 2003). A transient increase in hydration of transmembrane α-helices with a t(1/2) = 60 μs tallies with the onset of cation permeation. Aspartate 253 accepts the proton released by the Schiff base (t(1/2) = 10 μs), with the latter being reprotonated by aspartic acid 156 (t(1/2) = 2 ms). The internal proton acceptor and donor groups, corresponding to D212 and D115 in bacteriorhodopsin, are clearly different from other microbial rhodopsins, indicating that their spatial position in the protein was relocated during evolution. E90 deprotonates exclusively in the nonconductive state. The observed proton transfer reactions and the protein conformational changes relate to the gating of the cation channel (Lórenz-Fonfría et al. 2013).

Most of the MR family homologues in yeast and fungi are of about the same size and topology as the archaeal proteins (283-344 amino acyl residues; 7 putative transmembrane α-helical segments), but they are heat shock- and toxic solvent-induced proteins of unknown biochemical function. They have been suggested to function as pmf-driven chaperones that fold extracellular proteins (Zhai et al., 2001), but only indirect evidence supports this postulate. The MR family is distantly related to the 7 TMS LCT family (TC #2.A.43) (Zhai et al., 2001). It is a part of the TOG superfamily which includes G-protein coupled receptors (GPCRs) (Yee et al. 2013), and the conclusioin of homology between MRs and GPCRs has been extensively confirmed (Shalaeva et al. 2015).

Archaerhodopsin-2 (aR2), a retinal protein-carotenoid complex found in the claret membrane of Halorubrum sp. aus-2, functions as a light-driven proton pump. Trigonal and hexagonal crystals revealed that trimers are arranged on a honeycomb lattice (Yoshimura and Kouyama, 2008). In these crystals, the carotenoid bacterioruberin binds to crevices between the subunits of the trimer. Its polyene chain is inclined from the membrane normal by an angle of about 20 degrees and, on the cytoplasmic side, it is surrounded by helices AB and DE of neighbouring subunits. This peculiar binding mode suggests that bacterioruberin plays a structural role for the trimerization of aR2. When compared with the aR2 structure in another crystal form containing no bacterioruberin, the proton release channel takes a more closed conformation in the P321 or P6(3) crystal; i.e., the native conformation of protein is stabilized in the trimeric protein-bacterioruberin complex.

A crystallographic structure of xanthorhodopsin at 1.9 Å resolution revealed a dual chromophore, the geometry of the carotenoid and the retinal (Luecke et al., 2008). The close approach of the 2 polyenes at their ring ends explains why the efficiency of the excited-state energy transfer is as high as approximately 45%, and the 46 degrees angle between them suggests that the chromophore location is a compromise between optimal capture of light of all polarization angles and excited-state energy transfer. At 1.9 Å resolution, the structure revealed a light-driven proton pump with a dual chromophore. Ion-transporting rhodopsins of marine bacteria have been reviewed (Inoue et al. 2014).

Most residues participating in the trimerization are not conserved in bacteriorhodopsin, a homologous protein capable of forming a trimeric structure in the absence of bacterioruberin. Despite a large alteration in the amino acid sequence, the shape of the intratrimer hydrophobic space filled by lipids is highly conserved between aR2 and bacteriorhodopsin. Since a transmembrane helix facing this space undergoes a large conformational change during the proton pumping cycle, it is feasible that trimerization is an important strategy to capture special lipid components that are relevant to the protein activity (Yoshimura and Kouyama, 2008).

Ion-pumping bacterial rhodopsins functioning as outward H+ or Na+ and inward Cl- pumps convert light energy into transmembrane electrochemical potential differences. The H+, Na+, and Cl- pumps possess conserved respective DTE, NDQ, and NTQ motifs in helices C, which likely serve as their functional determinants, and this has been verified (Inoue et al. 2016). Phylogenetic analyses suggested that a H+ pump was the common ancestor from which Cl- pumps emerged followed by Na+ pumps. Inoue et al. 2016 proposed that successful functional conversion was achieved when these amino acid sequences changed, possibly accompanied by other changes.

Nango et al. 2016 used time-resolved serial femtosecond crystallography at an x-ray free electron laser to visualize conformational changes in bRho from nanoseconds to milliseconds following photoactivation. An initially twisted retinal chromophore displaces a conserved tryptophan residue of transmembrane helix F on the cytoplasmic side of the protein while dislodging a key water molecule on the extracellular side. The resulting cascade of structural changes throughout the protein shows how motions are choreographed as bRho transports protons uphill against a transmembrane concentration gradient.

Brho (BR) has light-independent lipid scramblase activity (Verchère et al. 2017). This activity occurs at a rate >10,000 per trimer per second, comparable to that of other scramblases including bovine rhodopsin and fungal TMEM16 proteins. BR scrambles fluorescent analogues of common phospholipids but does not transport a glycosylated diphosphate isoprenoid lipid. In silico analyses suggested that membrane-exposed polar residues in transmembrane helices 1 and 2 of BR may provide the molecular basis for lipid translocation by coordinating the polar head-groups of transiting phospholipids. Consistent with this possibility, molecular dynamics simulations of a BR trimer in a phospholipid membrane revealed water penetration along transmembrane helix 1 with the cooperation of a polar residue (Y147 in transmembrane helix 5) in the adjacent protomer. These findings suggest that the lipid translocation pathway may lie at or near the interface of the protomers of the BR trimer (Verchère et al. 2017).

Electronic current passes through bR-containing artificial lipid bilayers in solid 'electrode-bilayer-electrode' structures. The current through the protein is more than four orders of magnitude higher than would be estimated for direct tunneling through 5-nm water-free peptides. Jin et al. 2006 found that electron transport (ET) occurs only if retinal or a close analogue is present in the protein. As long as the retinal can isomerize after light absorption, there is a photo-ET effect. The contribution of light-driven proton pumping to the steady-state photocurrents is negligible. Possibly this is relevant to the early evolutionary origin of halobacteria (Jin et al. 2006).

Parvularcula oceani xenorhodopsin (PoXeR) was the first light-driven inward proton pump with a brho topology and structure, binding retinal to TMS 7. Ultrafast pump-probe spectroscopy revealed that the isomerization time of retinal is 1.2 ps, considerably slower than those of other microbial rhodopsins (180-770 fs). Following the production of J, the K intermediate was formed at 4 ps. Proton transfer occurred on a slower time-scale. While a proton was released from Asp216 into the cytoplasm, no proton-donating residue was identified on the extracellular side. A branched retinal isomerization (from 13-cis-15-anti to 13-cis-15-syn and all-trans-15-anti) occurred simultaneously with proton uptake. Thus, retinal isomerization is the rate-limiting process in proton uptake, and the regulation of pKa of the retinal Schiff base by thermal isomerization enables uptake from the extracellular medium (Inoue et al. 2018). Tamogami 2023 introduce a useful experimental method for measuring rapid transient pH changes with photoinduced proton uptake/release using transparent tin oxide (SnO2) or indium-tin oxide (ITO) electrodes. The unique pH-dependent behavior of the photoinduced proton transfer sequence as well as the vectoriality of proton transport in proteorhodopsin (PR) from marine eubacteria was also described. Through intensive ITO experiments over a wide pH range, in combination with photoelectric measurements using Xenopus oocytes or a thin polymer film 'Lumirror,' they made several interesting observations on photoinduced proton transfer in PR: 1) proton uptake/release sequence reversal and potential proton translocation direction reversal under alkali conditions, and 2) fast proton release from D227, a secondary counterion of the protonated retinal Schiff base at acidic pH values (Tamogami 2023).

Rhodopsins with enzymatic activity are present in microbes; three different types are known: light-activated guanylyl cyclase opsins (Cyclop) in fungi (TC# 3.E.1.5.1), light-inhibited two-component guanylyl cyclase opsins (2c-Cyclop) in green algae, and rhodopsin phosphodiesterases (RhoPDE) in choanoflagellates (TC# 3.E.1.5.2) (Tian et al. 2022). They are integral membrane proteins with eight TMSs, different from the other microbial (type I) rhodopsins with 7 TMSs. A classification as type Ib rhodopsins for opsins with 8 TMSs and type Ia for the ones with 7 TMSs has been proposed (Tian et al. 2022). Kojima and Sudo 2023 propposed that animal and microbial rhodopsins convergently evolved from their distinctive origins as multi-colored retinal-binding membrane proteins whose activities are regulated by light and heat but independently evolved for different molecular and physiological functions in the cognate organism. However, bioinformatic research in the Saier lab suggested that these proteins all evolved from a common ancestor (Yee et al. 2013; Shlykov et al. 2012).

New sensory rhodopsins, resembling proteorhodopsins (see TC# 3.E.1.6), display many unusual amino acid residues, including those around the retinal chromophore; most strikingly, a tyrosine in place of a carboxyl counterion of the retinal Schiff base on helix C (Saliminasab et al. 2023). Experimental data, bioinformatic sequence analyses, and structural modeling suggest that the tyrosine/aspartate complex counterion contributes to a complex water-mediated hydrogen-bonding network that couples the protonated retinal Schiff base to an extracellular carboxylic dyad. These SRs interact with Htr-like transducers (Saliminasab et al. 2023) but show greater sequence similarity with proteorhodopsins that archaeal sensory rhodopsins that also interact with Htr-like transducers (Saliminasab et al. 2023)

The generalized transport reaction for bacterio- (and some sensory) rhodopsins is:

H+ (in) + hν → H+ (out)

That for halorhodopsin is:

Cl- (out) + hν → Cl- (in)

That for xenorhodopsin is:

H+ (out) + hν → H+ (in)